# NADH dehydrogenase [ubiquinone] 1 alpha subcomplex assembly factor 1
KEGG ortholog K18159
Symbol: NDUFAF1, CIA30

Pathways
- Thermogenesis (map04714)

Diseases
- Mitochondrial complex I deficiency (H00473)

Functional classification
- KEGG Orthology (KO) > Brite Hierarchies > Protein families: genetic information processing > Mitochondrial biogenesis
- Mitochondrial biogenesis > Mitochondrial quality control factors > Mitochondrial respiratory chain complex assembly factors > Complex-I assembly factors

Genes in model organisms
- Homo sapiens (human): NDUFAF1
- Mus musculus (house mouse): Ndufaf1
- Drosophila melanogaster (fruit fly): CIA30
- Caenorhabditis elegans (nematode): nuaf-1
- Arabidopsis thaliana (thale cress): AT1G17350, AT1G72420
- Rattus norvegicus (rat): Ndufaf1
- Danio rerio (zebrafish): ndufaf1
- Oryza sativa japonica (Japanese rice): 4324734

References
- Dunning CJ et al. Human CIA30 is involved in the early assembly of mitochondrial complex I and mutations in its gene cause disease. EMBO J 26:3227-37 (2007) PMID:17557076
